swainsonine biosynthesis dioxygenase SwnH1/2
KEGG ortholog K23066
Symbol: SWNH1_2
EC: 1.14.11.-

Functional classification:
  KEGG Orthology (KO) > Not Included in Pathway or Brite > Unclassified: metabolism > Enzymes with EC numbers

Cross-references:
  COG: COG5285

References:
  Cook D et al. Swainsonine Biosynthesis Genes in Diverse Symbiotic and Pathogenic Fungi. G3 (Bethesda) 7:1791-1797 (2017) PMID:28381497
